Ortholog: flagellar transcriptional activator FlhC
KEGG ortholog K02402
Symbol: flhC

[Pathways]
  Two-component system (map02020)
  Quorum sensing (map02024)
  Biofilm formation - Escherichia coli (map02026)
  Flagellar assembly (map02040)

[Functional classification]
  KEGG Orthology (KO) > Brite Hierarchies > Protein families: signaling and cellular processes > Bacterial motility proteins
  Bacterial motility proteins > Flagellar system > Flagellar assembly proteins > Stator

[Genes in model organisms]
  Escherichia coli K-12 MG1655: flhC

[References]
  Bartlett DH et al. Flagellar transcriptional activators FlbB and FlaI: gene sequences and 5' consensus sequences of operons under FlbB and FlaI control. J Bacteriol 170:1575-81 (1988) PMID:2832369
